Type: synthetic organic

Targets:
1. epidermal growth factor receptor [EGFR] (inhibitor, inhibition; pIC50 7.7; human; PMID 11378364)
2. erb-b2 receptor tyrosine kinase 2 [ERBB2] (inhibitor, inhibition; pIC50 7.1; human; PMID 11378364)

Ligand: EGFR/ErbB-2 inhibitor